ModelSEED biochemistry: EC 1.16.3

7 reactions.

RXN0-2945.p (rxn08272): O2 + 4 H+ => 2 H2O. EC 1.16.3.-; dG'0 -79.3 +/- 0.0 kcal/mol (Group contribution); MetaCyc RXN0-2945; BiGG CU1Opp; also called Cuprous Oxidase (Cu+1); not balanced as written (CI:-4)
RXN0-2945.c (rxn26035): O2 + 4 H+ + 4 Cu(I) => 2 H2O + 4 Cu2+. EC 1.16.3.-; MetaCyc RXN0-2945; Rhea 30083, 30084, 30085, 30086
Fe(II):oxygen oxidoreductase (rxn00056): O2 + 4 H+ + 4 Fe+2 <=> 2 H2O + 4 Fe+3. EC 1.16.3.1; KEGG R00078; MetaCyc RXN0-1483; BiGG FEROpp; Rhea 11148, 11149, 11150, 11151; also called Fe2+:oxygen oxidoreductase; HEPH; caeruloplasmin; ceruloplasmin
hephaestin (rxn25990): O2 + 4 H+ + 4 Fe+2 <=> 2 H2O + 4 Fe+3. EC 1.16.3.1; KEGG R00078; MetaCyc RXN0-1483; BiGG FEROpp; Rhea 11148, 11149, 11150, 11151; also called Fe(II):oxygen oxidoreductase; Fe2+:oxygen oxidoreductase; HEPH; caeruloplasmin; obsolete duplicate of rxn00056, rxn31826
ferroxidase, iron II:oxygen oxidoreductase (rxn31826): O2 + 4 H+ + 4 Fe+2 <=> 2 H2O + 4 Fe+3. EC 1.16.3.1; KEGG R00078; MetaCyc RXN0-1483; BiGG FEROpp; Rhea 11148, 11149, 11150, 11151; also called Fe(II):oxygen oxidoreductase; Fe2+:oxygen oxidoreductase; HEPH; caeruloplasmin; obsolete duplicate of rxn00056, rxn25990
unnamed reaction (rxn46080): 12 H+ + 4 [FeO(OH)] monomer => 6 H2O + O2 + 4 Fe+2. EC 1.16.3.2; MetaCyc RXN-15294; Rhea 11972, 11973, 11974, 11975
unnamed reaction (rxn46745): 8 H+ + 4 Manganese(IV) oxide => 4 H2O + 2 O2 + 4 Mn2+. EC 1.16.3.3; MetaCyc RXN-18154